Lidocaine
Oryctolagus cuniculus, Comparative Toxicogenomics Database, MeSH D008012

Lidocaine results in decreased activity of protein:
- HCN4 (PMID 19498275)

Interactions in context:
- Lidocaine promotes the reaction [Capsaicin results in increased activity of TRPV1 protein] (PMID 18172555)

Effects on cell and tissue processes:
- Lidocaine results in decreased glycolytic process, in Heart (PMID 947206)
